Reaction: myo-inositol + 6 ATP = 1D-myo-inositol hexakisphosphate + 6 H(+) + 6 ADP
Mass and charge balanced.
Compounds:
- myo-inositol (MNXM1105941; chebi:17268), C6H12O6, charge 0, SMILES O[C@H]1[C@H](O)[C@@H](O)[C@H](O)[C@@H](O)[C@H]1O
- ATP (MNXM3; chebi:30616), C10H12N5O13P3, charge -4, SMILES NC1=NC=NC2=C1N=CN2[C@@H]1O[C@H](COP(=O)([O-])OP(=O)([O-])OP(=O)([O-])[O-])[C@@H](O)[C@H]1O
- 1D-myo-inositol hexakisphosphate (MNXM1364235; chebi:58130), C6H6O24P6, charge -12, SMILES O=P([O-])([O-])O[C@H]1[C@H](OP(=O)([O-])[O-])[C@@H](OP(=O)([O-])[O-])[C@H](OP(=O)([O-])[O-])[C@@H](OP(=O)([O-])[O-])[C@H]1OP(=O)([O-])[O-]
- H(+) (MNXM1; mnx:PROTON), H, charge 1, SMILES [H+]
- ADP (MNXM40333; chebi:456216), C10H12N5O10P2, charge -3, SMILES NC1=NC=NC2=C1N=CN2[C@@H]1O[C@H](COP(=O)([O-])OP(=O)([O-])[O-])[C@@H](O)[C@H]1O

The same reaction in each source database:
- ModelSEED: 6 ATP + L-Inositol = 6 ADP + 6 H+ + Phytate

Names: Inositol-pentakisphosphate 2-kinase; IPK1

Source identifiers: ModelSEED rxn13012
MetaNetX MNXR137282
